A lipid-related gene of Rattus norvegicus (LIPID MAPS Proteome Database).

KEGG pathways: Biosynthesis of unsaturated fatty acids; Fatty acid elongation; Metabolic pathways
GO function: acyl-CoA hydrolase activity (IEA)
GO process: acyl-CoA metabolic process (IEA); long-chain fatty acid metabolic process (IEA); saturated monocarboxylic acid metabolic process (IEA); unsaturated monocarboxylic acid metabolic process (IEA); very long-chain fatty acid metabolic process (IEA)
GO component: cytosol (IEA)
Domains: Acyl-CoA thioester hydrolase/bile acid-CoA amino acid N-acetyltransferase; Acyl-CoA thioesterase, long chain; Alpha/Beta hydrolase fold; BAAT/Acyl-CoA thioester hydrolase C-terminal

This is Acot5, acyl-CoA thioesterase 5 (Rattus norvegicus).